FGF23 signaling in hypophosphatemic rickets and related disorders
Homo sapiens pathway, WikiPathways WP4790
Classified as: altered fibroblast growth factor 23 signaling pathway; osteoblast; Crouzon syndrome; childhood hypophosphatasia; rickets; Pfeiffer syndrome; X-linked dominant hypophosphatemic rickets; adult hypophosphatasia; Muenke Syndrome; achondroplasia; hypochondroplasia

Hypophosphatemic rickets refers to a group of rare genetic disorders characterised by  clinical and radiographical features similar to rickets but caused by abnormalities in phosphate metabolism. The most common form, X-linked hypophosphatemic rickets (XLH), is caused by inactivating mutations in the PHEX gene, which encodes the phosphate-regulating neutral endopeptidase PHEX.  Patients with XLH have elevated levels of fibroblast growth factor 23 (FGF23), which is thought to mediate many of the clinical manifestations of the disease. Elevated FGF23 levels have also been observed in other hypophosphatemic disorders, yet the role of FGF23 in the pathophysiology of these disorders is incompletely understood. This pathway illustrates hypophosphatemic and autocrine/paracrine molecular pathways that have been proposed to link FGF23 to the bone abnormalities observed in XLH and related disorders. For further details, see Beck-Nielsen et al.

Steps of the pathway:
- KL leads to OMIM:617994 Tumoral calcinosis, hyperphosphatemic, familial, 3 (dashed line)
- KL is converted to KLOTHO deficiency
- KLOTHO deficiency stimulates FGF23 [nucleus]
- FGF23 [nucleus] leads to OMIM:617993 Tumoral calcinosis, hyperphosphatemic, familial, 2; OMIM:193100 Hypophosphatemic rickets, autosomal dominant (dashed line)
- FGF23 [nucleus] is converted to FGF23 signaling [osteoblast]
- FGF23 signaling [osteoblast] inhibits CYP27B1
- FGF23 signaling [osteoblast] is converted to CYP24A1
- FGF23 signaling [osteoblast] is converted to FGFR3 [osteoblast]
- FGF23 signaling [osteoblast] is converted to FGFR2 [osteoblast]
- FGF23 signaling [osteoblast] inhibits PTH [thyroid gland] + CYP24A1 [systemic circulation] (this step inhibits SLC34A3 [kidney]; this step inhibits CYP27B1 [systemic circulation]; this step inhibits SLC34A1 [kidney])
- CYP27B1 leads to OMIM:264700 Vitamin D hydroxylation-deficient rickets, Type 1A (dashed line)
- CYP27B1 is converted to Locally produced calcitrol [osteoblast]
- Locally produced calcitrol [osteoblast] inhibits Pyrophosphate [osteoblast]
- Locally produced calcitrol [osteoblast] is converted to CDKN1A [osteoblast]
- Locally produced calcitrol [osteoblast] inhibits CCND1 [osteoblast]
- Locally produced calcitrol [osteoblast] inhibits SPP1 [osteoblast]
- Pyrophosphate [osteoblast] inhibits Phosphate liberated from pyrophosphate [osteoblast]
- Pyrophosphate [osteoblast] inhibits Hydroxyapatite formation [osteoblast]
- Phosphate liberated from pyrophosphate [osteoblast] inhibits Osteomalacia [osteoblast]
- Hydroxyapatite formation [osteoblast] inhibits Osteomalacia [osteoblast]
- Hydroxyapatite formation [osteoblast] inhibits Rickets [osteoblast]
- CDKN1A [osteoblast] inhibits Rickets [osteoblast]
- CCND1 [osteoblast] is converted to Rickets [osteoblast]
- SPP1 [osteoblast] is converted to pASARM [osteoblast]
- pASARM [osteoblast] is converted to Hydroxyapatite formation [osteoblast]
- CYP24A1 inhibits Locally produced calcitrol [osteoblast]
- FGFR3 [osteoblast] leads to OMIM:146000 Hypochondroplasia; OMIM:610474 Camptodactyly, tall stature, and hearing loss syndrome; OMIM:187601 Thanatophoric dysplasia, type II; OMIM:616482 Achondroplasia, severe, with developmental delay and acanthosis nigricans; OMIM:602849 Muenke syndrome; OMIM:100800 Achondroplasia; OMIM:187600 Thanatophoric dysplasia, type I; OMIM:612247 Crouzon syndrome with acanthosis nigricans (dashed line)
- FGFR3 [osteoblast] inhibits ALPL [osteoblast]
- ALPL [osteoblast] inhibits Pyrophosphate [osteoblast]
- ALPL [osteoblast] leads to OMIM:146300 Hypophosphatasia, adult; OMIM:241500 Hypophosphatasia, infantile (dashed line)
- FGFR2 [osteoblast] inhibits ALPL [osteoblast]
- FGFR2 [osteoblast] leads to OMIM:123790 Beare-Stevenson cutis gyrata syndrome; OMIM:101200 Apert syndrome; OMIM:149730 Lacrimoauriculodentodigital syndrome; OMIM:101600 Pfeiffer syndrome; OMIM:614592 Bent bone dysplasia syndrome; OMIM:123500 Crouzon syndrome (dashed line)
- PTH [thyroid gland] is converted to Calcitrol [systemic circulation]
- Calcitrol [systemic circulation] is converted to Phosphate absorption [gastro-intestinal tract]
- Phosphate absorption [gastro-intestinal tract] inhibits Hypophosphataemia [systemic circulation]
- Hypophosphataemia [systemic circulation] inhibits Chondrocyte differentiation [systemic circulation]
- Hypophosphataemia [systemic circulation] inhibits Hydroxyapatite [systemic circulation]
- Chondrocyte differentiation [systemic circulation] inhibits Rickets [osteoblast]
- Hydroxyapatite [systemic circulation] inhibits Rickets [osteoblast]
- Hydroxyapatite [systemic circulation] inhibits Malacia [systemic circulation]
- Phosphorous stimulates ROS1 [osteoblast]
- ROS1 [osteoblast] stimulates FGF23 [nucleus]
- Iron deficiency stimulates Stabilization of nuclear HIF1A [osteoblast]
- Stabilization of nuclear HIF1A [osteoblast] stimulates FGF23 [nucleus]
- PHEX [osteoblast] leads to OMIM:307800 Hypophosphatemic rickets, X-linked dominant (dashed line)
- PHEX [osteoblast] is converted to DMP1:PHEX complex
- DMP1:PHEX complex inhibits FGF23 [nucleus]
- DMP1:PHEX complex is converted to Proprotein convertases [osteoblast]
- Proprotein convertases [osteoblast] catalyses FGF23 degradation [osteoblast]
- DMP1 [osteoblast] leads to OMIM:241520 Hypophosphatemic rickets, autosomal recessive, 1 (dashed line)
- DMP1 [osteoblast] is converted to DMP1:PHEX complex
- Activated renin angiotensin system stimulates FGF23 [nucleus]
- ENPP1 [osteoblast] leads to OMIM:613312 Hypophosphatemic rickets, autosomal recessive, 2 (dashed line)
- ENPP1 [osteoblast] inhibits FGF23 [nucleus]
- 25-Hydroxyvitamin D is converted to Calcitrol (catalysed by CYP27B1)
- Calcitrol stimulates Actin skeleton reorganization [osteoblast]
- Calcitrol stimulates (NFKB2, NFKB1)
- Actin skeleton reorganization [osteoblast] stimulates FGF23 [nucleus]
- (NFKB2, NFKB1) stimulates (ORAI1, CYP11B2)
- (ORAI1, CYP11B2) stimulates FGF23 [nucleus]
- FAM20C [osteoblast] inhibits FGF23 [nucleus]
- FAM20C [osteoblast] is converted to Proprotein convertases [osteoblast]
- FAM20C [osteoblast] leads to OMIM:259775 Raine syndrome [osteoblast] (dashed line)
- Ca²⁺ stimulates FGF23 [nucleus]
- GALNT3 [osteoblast] inhibits FGF23 degradation [osteoblast]
- GALNT3 [osteoblast] leads to OMIM:211900 Tumoral calcinosis, hyperphosphatemic, familial, 1 [osteoblast] (dashed line)
- CYP27B1 [systemic circulation] leads to OMIM:264700 Vitamin D hydroxylation-deficient rickets, Type 1A (dashed line)
- CYP27B1 [systemic circulation] is converted to Calcitrol [systemic circulation]
- CYP24A1 [systemic circulation] inhibits Calcitrol [systemic circulation]
- SLC34A1 [kidney] inhibits Phosphate loss [systemic circulation]
- Phosphate loss [systemic circulation] is converted to Hypophosphataemia [systemic circulation]
- SLC34A3 [kidney] inhibits Phosphate loss [systemic circulation]
- SLC34A3 [kidney] leads to OMIM:241530 Hypophosphatemic rickets with hypercalciuria, hereditary [systemic circulation] (dashed line)

Gene products (23): FGFR3, DMP1, ROS1, ORAI1, CYP11B2, FAM20C, PHEX, KL, PTH, CCND1, GALNT3, NFKB2, ALPL, FGF23, SPP1, CYP27B1, SLC34A1, NFKB1, CDKN1A, ENPP1, CYP24A1, FGFR2, SLC34A3

Small molecules: Ca²⁺ (CHEBI:29108), 25-Hydroxyvitamin D (CHEBI:86319), Phosphorous (CHEBI:30207), Pyrophosphate (CHEBI:29888)

Diagram labels: Osteoblast; Gastro-intestinal tract; Thyroid gland; Systemic circulation; Kidney
References:
- Beck-Nielsen SS et al. (2019) FGF23 and its role in X-linked hypophosphatemia-related morbidity. Orphanet J Rare Dis. PMID 30808384